PerR regulon
Staphylococcus saprophyticus subsp. saprophyticus ATCC 15305, RegPrecise 3

Biological process: Oxidative stress response
Effector: Hydrogen peroxide; Manganese ion, (Mn2+); Iron ion, (Fe2+)
Regulator family: FUR
Regulator locus tag: SSP0932
Regulog: PerR - Staphylococcaceae
Regulator type: Transcription factor
Regulation mode: repressor
Size: 14 genes in 7 operons
Method: comparative genomics reconstruction; positions are relative to the first gene's start codon

Regulated operons:
Operon sufC-sufD-sufS-nifU-sufB
  Site: TTAAAATTATTATAA at -57 (score 5.7)
  sufC (SSP1861): putative Iron-regulated ABC transporter ATPase component
  sufD (SSP1860): hypothetical protein
  sufS (SSP1859): putative selenocysteine lyase
  nifU (SSP1858): NifU homolog involved in Fe-S cluster formation
  sufB (SSP1857): hypothetical protein
Operon perR
  Site: TAATAATAATTCTTA at -36 (score 5.5)
  perR (SSP0932): peroxide-responsive repressor PerR
Operon katA
  Site: TAATAATTATTATTA at -41 (score 5.6)
  katA (SSP1432): catalase
Operon hemE-hemH-hemY
  Site: CAAGAATGATTATAA at -32 (score 4.9)
  hemE (SSP0965): uroporphyrinogen-III decarboxylase
  hemH (SSP0966): protoheme ferro-lyase
  hemY (SSP0967): protoporphyrinogen oxidase
Operon fur
  Site: TTAAAATGATTATAA at -40 (score 5.5)
  fur (SSP1254): iron uptake regulatory protein Fur
Operon dps
  Sites: TTAAAATGATTCTAA at -129 (score 5.3); TTAGAATTATTATAA at -88 (score 5.8); TAATAATTATTGTAA at -71 (score 5.2)
  dps (SSP0745): metalloregulation DNA-binding stress protein
Operon ahpC-ahpF
  Site: TTAGAATTATTATAA at -86 (score 5.8)
  ahpC (SSP2333): alkyl hydroperoxide reductase subunit C
  ahpF (SSP2334): alkyl hydroperoxide reductase subunit F
